Organism: Rhodococcus opacus (strain B4)

Sub-pathway: S-adenosyl-L-methionine from L-methionine
Step 1 of 1: S-adenosylmethionine synthase, gene metK (ROP_69390), UniProt C1B4J7, EC 2.5.1.6
  L-methionine + ATP + H2O = S-adenosyl-L-methionine + phosphate + diphosphate [RHEA:21080]
  Cofactors: Mg(2+), K(+)
  Location: Cytoplasm
  Evidence for the pathway: by sequence model

Pathway: S-adenosyl-L-methionine biosynthesis (amino-acid biosynthesis) in Rhodococcus opacus (strain B4).
